Schematic of proposed role of PrP in pro-apoptotic signalling during neurodegenerative diseases
Is PrP the road to ruin?. Kelly A Barton, et al. EMBO J. 2011 May 18;30(10):1882-1884. PMC3098489, F1

Schematic of proposed role of PrP in pro-apoptotic signalling during neurodegenerative diseases. Native proteins exist in equilibrium with partially or completely unfolded forms. In some instances, partially misfolded proteins can adopt β structures with the propensity to aggregate and form amyloid fibrils. However, along the pathway to fibril formation, the smaller β oligomers mediate toxic effects. PrPC is one of the potentially multiple cell-surface receptors capable of binding to the toxic oligomers and mediating pro-apoptotic signals in conjunction with other molecules.

Text mining of the figure suggests these Homo sapiens genes: GRIN3B, GRIN3A, GRIN2B, GRIN2D, GRIN2A, GRIN1, GRIN2C
